MNXR171574: reaction in the MetaNetX namespace

Reaction: a 5'-end (N(7)-methyl 5'-triphosphoguanosine)-guanosine in mRNA (MNXM1091133) + H2O (WATER) = a 5'-end phospho-guanosine in mRNA (MNXM1091137) + N(7)-methyl-GDP (MNXM3884)
Not balanced or not checked.
Compounds:
- a 5'-end (N(7)-methyl 5'-triphosphoguanosine)-guanosine in mRNA (MNXM1091133; rheaG:15683)
- H2O (WATER; mnx:WATER), H2O, charge 0, SMILES [H]O[H]
- a 5'-end phospho-guanosine in mRNA (MNXM1091137; rheaG:15687)
- N(7)-methyl-GDP (MNXM3884; chebi:63714), C11H15N5O11P2, charge -2, SMILES C[N+]1=CN([C@@H]2O[C@H](COP(=O)([O-])OP(=O)([O-])[O-])[C@@H](O)[C@H]2O)C2=C1C(=O)NC(N)=N2

The same reaction in each source database:
- Rhea 60872: a 5'-end (N(7)-methyl 5'-triphosphoguanosine)-guanosine in mRNA + H2O = a 5'-end phospho-guanosine in mRNA + N(7)-methyl-GDP + 2 H(+)
